Reaction: H(+) (MNXM1) + NADPH (MNXM738702) + 2',4',5,7-Tetrahydroxy-8-prenylisoflavone (MNXM9751) = kievitone (MNXM3629) + NADP(+) (MNXM5)
Mass and charge balanced.
Compounds:
- H(+) (MNXM1; mnx:PROTON), H, charge 1, SMILES [H+]
- NADPH (MNXM738702; chebi:57783), C21H26N7O17P3, charge -4, SMILES NC(=O)C1=CN([C@@H]2O[C@H](COP(=O)([O-])OP(=O)([O-])OC[C@H]3O[C@@H](N4C=NC5=C4N=CN=C5N)[C@H](OP(=O)([O-])[O-])[C@@H]3O)[C@@H](O)[C@H]2O)C=CC1
- 2',4',5,7-Tetrahydroxy-8-prenylisoflavone (MNXM9751; chebi:175549), C20H18O6, charge 0, SMILES CC(C)=CCC1=C2OC=C(C3=C(O)C=C(O)C=C3)C(=O)C2=C(O)C=C1O
- kievitone (MNXM3629; chebi:16832), C20H20O6, charge 0, SMILES CC(C)=CCC1=C(O)C=C(O)C2=C1OCC(C1=C(O)C=C(O)C=C1)C2=O
- NADP(+) (MNXM5; chebi:58349), C21H25N7O17P3, charge -3, SMILES NC(=O)C1=CC=C[N+]([C@@H]2O[C@H](COP(=O)([O-])OP(=O)([O-])OC[C@H]3O[C@@H](N4C=NC5=C4N=CN=C5N)[C@H](OP(=O)([O-])[O-])[C@@H]3O)[C@@H](O)[C@H]2O)=C1

The same reaction in each source database:
- MetaCyc: H+ + 2,3-dehydrokievitone + NADPH => kievitone + NADP+
- ModelSEED: NADPH + 2 H+ + 2,3-dehydrokievitone = NADP + Kievitone

Names: RXN-7227.c

Source identifiers: MetaCyc RXN-7227, ModelSEED rxn24265
MetaNetX MNXR121917
